MNXR163014: Aminopyrimidine aminohydrolase

Reaction: 4-Amino-5-aminomethyl-2-methylpyrimidine (MNXM1091949) + H2O (WATER) = 4-amino-5-hydroxymethyl-2-methylpyrimidine (MNXM1104899) + NH4(+) (MNXM729302)
Not balanced or not checked.
Compounds:
- 4-Amino-5-aminomethyl-2-methylpyrimidine (MNXM1091949; biggM:4aammp)
- H2O (WATER; mnx:WATER), H2O, charge 0, SMILES [H]O[H]
- 4-amino-5-hydroxymethyl-2-methylpyrimidine (MNXM1104899; chebi:16892), C6H9N3O, charge 0, SMILES CC1=NC(N)=C(CO)C=N1
- NH4(+) (MNXM729302; chebi:28938), H4N, charge 1, SMILES [H][N+]([H])([H])[H]

The same reaction in each source database:
- BiGG TMN_c (Aminopyrimidine aminohydrolase): 4-Amino-5-hydroxymethyl-2-methylpyrimidine + Ammonium = H2O H2O + 4-Amino-5-aminomethyl-2-methylpyrimidine
